Reaction: 1,2-Diacyl-sn-glycerol(16:0/16:1(9Z)) (MNXM1091511) + Phosphatidylcholine(16:1(9Z)/18:3(6Z,9Z,12Z)) (MNXM1093739) = 1-16:1(9Z)-2-lysophosphatidylcholine (MNXM1091650) + Triacylglycerol (16:0/16:1(9Z)/18:3(6Z,9Z,12Z)) (MNXM1094178)
Not balanced or not checked.
Compounds:
- 1,2-Diacyl-sn-glycerol(16:0/16:1(9Z)) (MNXM1091511; biggM:12dgr1601619Z)
- Phosphatidylcholine(16:1(9Z)/18:3(6Z,9Z,12Z)) (MNXM1093739; biggM:pc1619Z183n6)
- 1-16:1(9Z)-2-lysophosphatidylcholine (MNXM1091650; biggM:1agpc161)
- Triacylglycerol (16:0/16:1(9Z)/18:3(6Z,9Z,12Z)) (MNXM1094178; biggM:tag1601619Z183n6)

The same reaction in each source database:
- BiGG: 1-16:1(9Z)-2-lysophosphatidylcholine + Triacylglycerol (16:0/16:1(9Z)/18:3(6Z,9Z,12Z)) = 1,2-Diacyl-sn-glycerol(16:0/16:1(9Z)) + Phosphatidylcholine(16:1(9Z)/18:3(6Z,9Z,12Z))

Names: Phospholipid: diacylglycerol acyltransferase (16:0/16:1(9Z)/18:3(6Z,9Z,12Z))

Source identifiers: BiGG PLDAGAT_PALM_HDE_GLNA_PC_3_c
MetaNetX MNXR161982
